Targeting ubiquitination for cancer therapies
Targeting ubiquitination for cancer therapies. John Kenneth Morrow, et al. Future Med Chem. 2015 Nov;7(17):2333-2350. PMC4976843, Figure 1.

Broad targeting of E1, E2 and proteasome are possible, but targeting the E3 enzymes offers specificity. Here the E3 ligase is represented by the SCFSKp2, an E3 that has multiple regions on which small molecules have been designed. Also of interest are DUB inhibitors.DUB: Deubiquitination enzyme.

Possible Homo sapiens genes, matched automatically to the figure's text: MFAP1, SKP1, SKP2
